MNXR131217: sterol 24-C-methyltransferase

Reaction: S-adenosyl-L-homocysteine (MNXM1102167) + Unknown (MNXM1104963) = (S)-S-adenosyl-L-methionine (MNXM1363766) + 31-Norcycloartenol (MNXM1370923)
Not balanced or not checked.
Compounds:
- S-adenosyl-L-homocysteine (MNXM1102167; chebi:57856), C14H20N6O5S, charge 0, SMILES NC1=NC=NC2=C1N=CN2[C@@H]1O[C@H](CSCC[C@H]([NH3+])C(=O)[O-])[C@@H](O)[C@H]1O
- Unknown (MNXM1104963; sabiorkM:7)
- (S)-S-adenosyl-L-methionine (MNXM1363766; chebi:142094), C15H23N6O5S, charge 1, SMILES C[S@@+](CC[C@H]([NH3+])C(=O)[O-])C[C@H]1O[C@@H](N2C=NC3=C2N=CN=C3N)[C@H](O)[C@@H]1O
- 31-Norcycloartenol (MNXM1370923; sabiorkM:27552), C29H48O, charge 0, SMILES CC(C)=CCC[C@@H](C)[C@H]1CC[C@@]2(C)[C@@H]3CC[C@H]4[C@H](C)[C@@H](O)CCC45CC35CC[C@]12C
EC numbers: 2.1.1.41 (sterol 24-C-methyltransferase)

The same reaction in each source database:
- SABIO-RK 12312: S-Adenosyl-L-methionine + 31-Norcycloartenol = Unknown + S-Adenosyl-L-homocysteine
